Pathway figure: Carbohydrate metabolic pathway under CO2 condition (adapted from [47])
Paper: The Metabolic Pathways of Yeast and Acetic Acid Bacteria During Fruit Vinegar Fermentation and Their Influence on Flavor Development. Yinggang Ge, et al. Microorganisms. 2025 Mar;13(3). PMC11944834, F3
Possible Homo sapiens genes, matched automatically to the figure's text: HK1, HK2, GLG1, VCAN, PDP1, DLAT, DLD, PDHA1, PDHA2, PDHB, PDHX, PLA2G15, ACSS2, ACCS, PDC, PNKD, AVP, ADH1A, ADH1B, ADH1C, ADH4, ADH5, ADH6, ADH7, ADHFE1, GLIS3

Caption: Schematic diagram of carbohydrate metabolic pathway under CO2 condition (adapted from [47]). Note: Up-regulated genes are indicated in red
